MNXR118095: reaction in the MetaNetX namespace

Reaction: acetyl-CoA + 2 L-glutamine = H(+) + CoA + N-acetyl-L-glutaminyl-L-glutamine + H2O
Mass and charge balanced.

The same reaction in each source database:
- MetaCyc RXN-13455: 2 L-glutamine + acetyl-CoA => N-acetyl-L-glutaminyl-L-glutamine + coenzyme A + H2O + H+
- ModelSEED rxn40659: Acetyl-CoA + 2 L-Glutamine = H2O + CoA + H+ + N-acetyl-L-glutaminyl-L-glutamine
